# phosphatidylcholine---retinol O-acyltransferase
EC 2.3.1.135
Class: Transferases > Acyltransferases > Transferring groups other than aminoacyl groups
Systematic name: phosphatidylcholine:retinol---[cellular-retinol-binding-protein] O-acyltransferase
Also called: lecithin---retinol acyltransferase; phosphatidylcholine:retinol-(cellular-retinol-binding-protein) O-acyltransferase; lecithin:retinol acyltransferase; lecithin-retinol acyltransferase; retinyl ester synthase; LRAT; lecithin retinol acyl transferase

[Reaction]
  phosphatidylcholine + retinol---[cellular-retinol-binding-protein] = 2-acylglycerophosphocholine + retinyl-ester---[cellular-retinol-binding-protein]

[Reactions in KEGG]
  Phosphatidylcholine + Retinol-(cellular-retinol-binding-protein) <=> 2-Acyl-sn-glycero-3-phosphocholine + Retinyl-ester-(cellular-retinol-binding-protein) (R04514)
  Phosphatidylcholine + Retinol <=> 2-Acyl-sn-glycero-3-phosphocholine + Retinyl ester (R08387)
  Palmitoylphosphatidylcholine + 11-cis-Retinol <=> 11-cis-Retinyl palmitate + 2-Acyl-sn-glycero-3-phosphocholine (R08389)

[Substrates]
  phosphatidylcholine; retinol---[cellular-retinol-binding-protein]

[Products]
  2-acylglycerophosphocholine; retinyl-ester---[cellular-retinol-binding-protein]

[Pathways]
  Retinol metabolism (map00830)
  Metabolic pathways (map01100)

[Comment]
  A key enzyme in retinoid metabolism, catalysing the transfer of an acyl group from the sn-1 position of phosphatidylcholine to retinol, forming retinyl esters which are then stored. Recognizes the substrate both in free form and when bound to cellular-retinol-binding-protein, but has higher affinity for the bound form. Can also esterify 11-cis-retinol.

[Orthologs]
  phosphatidylcholine-retinol O-acyltransferase (LRAT, K00678): human LRAT

[History]
  EC 2.3.1.135 created 1992, modified 2011

[References]
  MacDonald PN and Ong DE. Evidence for a lecithin-retinol acyltransferase activity in the rat small intestine. J Biol Chem 263:12478-82 (1988) PMID:3410848
  Saari JC and Bredberg DL. Lecithin:retinol acyltransferase in retinal pigment epithelial microsomes. J Biol Chem 264:8636-40 (1989) PMID:2722792
  Saari JC et al. Retinol esterification in bovine retinal pigment epithelium: reversibility of lecithin:retinol acyltransferase. Biochem J 291 ( Pt 3):697-700 (1993) PMID:8489497
  Mata NL and Tsin AT. Distribution of 11-cis LRAT, 11-cis RD and 11-cis REH in bovine retinal pigment epithelium membranes. Biochim Biophys Acta 1394:16-22 (1998) PMID:9767084
  Ruiz A et al. Molecular and biochemical characterization of lecithin retinol acyltransferase. J Biol Chem 274:3834-41 (1999) PMID:9920938
